A biochemical reaction

Equation:
alpha-Isopropylmalate + CoA <=> Acetyl-CoA + 3-Methyl-2-oxobutanoic acid + H2O

Compounds:
  H2O (C00001, H2O)
  CoA (C00010, C21H36N7O16P3S)
  Acetyl-CoA (C00024, C23H38N7O17P3S)
  3-Methyl-2-oxobutanoic acid (C00141, C5H8O3)
  alpha-Isopropylmalate (C02504, C7H12O5)

Substrate-product pairs:
  CoA / Acetyl-CoA (RC00004)
  3-Methyl-2-oxobutanoic acid / alpha-Isopropylmalate (RC00470)
  Acetyl-CoA / alpha-Isopropylmalate (RC02754)

Pathways:
  Valine, leucine and isoleucine biosynthesis (map00290)
  Pyruvate metabolism (map00620)
  Metabolic pathways (map01100)
  Biosynthesis of secondary metabolites (map01110)
  2-Oxocarboxylic acid metabolism (map01210)
  Biosynthesis of amino acids (map01230)

Modules:
  Leucine biosynthesis, 2-oxoisovalerate => 2-oxoisocaproate (M00432)

This reaction is acetyl-CoA:3-methyl-2-oxobutanoate C-acetyltransferase (thioester-hydrolysing, carboxymethyl-forming).
KEGG reaction R01213
Also called: 3-carboxy-3-hydroxy-4-methylpentanoate 3-methyl-2-oxobutanoate-lyase (CoA-acetylating)

Enzymes:
  4.1.3.13 oxalomalate lyase (EC 2.3.3.13)

Orthologs:
  2-isopropylmalate synthase (leuA, IMS, K01649): budding yeast LEU4, LEU9; Arabidopsis MAML-4, IMS1; E. coli leuA

Cross-references:
  RHEA: 21527
